MNXR109645: R05509

Reaction: acetyl-CoA + acrylate = acryloyl-CoA + acetate
Mass and charge balanced.
Compounds:
- acetyl-CoA (MNXM1104266; chebi:57288), C23H34N7O17P3S, charge -4, SMILES CC(=O)SCCNC(=O)CCNC(=O)[C@H](O)C(C)(C)COP(=O)([O-])OP(=O)([O-])OC[C@H]1O[C@@H](N2C=NC3=C2N=CN=C3N)[C@H](O)[C@@H]1OP(=O)([O-])[O-]
- acrylate (MNXM728199; chebi:37080), C3H3O2, charge -1, SMILES C=CC(=O)[O-]
- acryloyl-CoA (MNXM1364005; chebi:57367), C24H34N7O17P3S, charge -4, SMILES C=CC(=O)SCCNC(=O)CCNC(=O)[C@H](O)C(C)(C)COP(=O)([O-])OP(=O)([O-])OC[C@H]1O[C@@H](N2C=NC3=C2N=CN=C3N)[C@H](O)[C@@H]1OP(=O)([O-])[O-]
- acetate (MNXM26; chebi:30089), C2H3O2, charge -1, SMILES CC(=O)[O-]
EC numbers: 2.8.3.12 (glutaconate CoA-transferase)

The same reaction in each source database:
- KEGG R05509: Acetyl-CoA + Acrylic acid <=> Acetate + Propenoyl-CoA
- SABIO-RK 5115: Acetyl-CoA + Acrylate = Acetate + Acryloyl-CoA
- ModelSEED rxn03799 (R05509): Acetyl-CoA + Acrylate = Acetate + Acrylyl-CoA
- VMH ACRYLCOAT: Acetyl-CoA + acrylate => Acetate + acryloyl-CoA(4-)
